METTL2B (Homo sapiens): relations recorded in Comparative Toxicogenomics Database
This database curates links between chemicals and genes. Its gene-to-gene pairs are inferred by rule, often only because both genes are linked to the same chemical, so the cited papers may not show a direct effect.

METTL2B has its state changed by OGA.
METTL2B is affected by CGP 52608 [PMID 28238834]; Lactic Acid [PMID 30851411]; all-trans-retinoic acid [PMID 33167477]; caffeine [PMID 35688186]; cylindrospermopsin [PMID 24921660]; diethylstilbestrol [PMID 36621641]; enzyme inhibitor [PMID 23301498]; folic acid [PMID 21867686]; ozone [PMID 35430440]; valproic acid [PMID 28001369].
METTL2B is in a complex with RORA.